KRE1 (SGD:S000005266)
GO-CAM causal activity model. Organism: Saccharomyces cerevisiae S288C.

Annotated activities:
- KRE1 acts in fungal-type cell wall organization [author statement supported by traceable reference: PMID 9791887]
- KRE1 has structural constituent of cell wall [author statement supported by traceable reference: PMID 11853673]
Other statements:
- KRE1 (located in fungal-type cell wall) [direct assay: PMID 11956747]
- KRE1 (located in fungal-type vacuole) [high throughput direct assay: PMID 26928762]